1-Carboxyglutamic Acid
Rattus norvegicus, Comparative Toxicogenomics Database, MeSH D015055

Effects on cell and tissue processes:
- [Saccharin affects metabolic process] which results in increased abundance of 1-Carboxyglutamic Acid, in Feces (PMID 35588986)
